Reaction: dioxygen (CHEBI:15379) + penicillin N(1-) (CHEBI:58408) + 2-oxoglutarate(2-) (CHEBI:16810) => carbon dioxide (CHEBI:16526) + deacetoxycephalosporin C(1-) (CHEBI:58415) + succinate(2-) (CHEBI:30031) + water (CHEBI:15377)

Mechanism proposal 1 (rating 3 of 3): There are two half reactions that occur in the enzyme which are independent in as much as they can be uncoupled under certain conditions. In the oxidative half reaction the Fe (II) centre binds to dioxygen, acting as a nucleophile thus becoming oxidised to Fe (III). This creates a peroxide radical which reacts with the 2OG bound to the iron causing decarboxylation and the further oxidation of iron to the highly reactive Fe (IV) species with a double bond to oxygen. In the reductive half reaction the double bonded oxygen accepts a hydrogen atom from the beta methyl group of penicillin to form an OH group liganded to the iron (now Fe (III)) and an alkyl radical. The alkyl radical reacts with the sulphur of the ring to cause the expansion of the ring and the migration of the radical electron to the 2C of the ring. From here, hydrogen transfer to the OH group via the Sulphur atom occurs leading to the formation of a double bond between the 2C and the 3C of the ring, and the formation of Fe (II) bonded to a water molecule. This completes the reaction cycle. Arg 74 ensures that the hydrogen transfer can occur by sterically constraining penicillin so that it is in the same plane as the Fe (IV) double bonded oxygen.
Step 1. 2-oxoglutarate initiates an electrophilic addition to dioxygen, which coordinates to the Fe(II) cofactor.
Step 2. Carbon dioxide is eliminated from the intermediate to form a planar peroxo intermediate. Carbon dioxide is still coordinated to the Fe(II) cofactor.
Step 3. Fe(II) initiates an elimination reaction by donating two electrons to the bound peroxo moiety, cleaving the peroxo bond and producing the succinate product and iron as a ferryl species.
Step 4. Penicillin binds, displacing the succinate and carbon dioxide as iron ligands. The oxo group deprotonates the CH3 of the penicillin, generating a alkyl radical and resulting in the donation of a single electron to Fe(IV).
Step 5. A colligation occurs between the alkyl radical and the sulfur of the five membered ring in the penicillin.
Step 6. The C-S bond of the original five-mebered ring homolyses, producing the six-membered ring.
Step 7. The carbon radical in the ring donates a single electron to the Fe(III) cofactor, which causes the bound hydroxide to deprotonate the C3 of the thiazolidine ring generating the final deacetoxycephalosporin C product.
Chemical components: cyclisation, coordination, unimolecular elimination by the conjugate base, intermediate collapse, decarboxylation, decyclisation, radical termination, intermediate terminated, electron transfer, radical formation, hydrogen transfer, heterolysis, intermediate formation, decoordination from a metal ion, proton transfer, colligation, overall product formed, radical propagation, bimolecular electrophilic addition, coordination to a metal ion, redox reaction, homolysis, overall reactant used, native state of enzyme regenerated
References: (PMID:14718929); (PMID:16513174); (PMID:11352583); (PMID:15381427)

Catalytic residues:
- Arg74 (Arg74 in PDB 1unb chain A, CATH 2.60.120.330): steric hindrance

The enzyme is deacetoxycephalosporin-C synthase (EC 1.14.20.1), M-CSA entry 137. Reference protein: cefE (P18548) of Streptomyces clavuligerus.
Deacetoxycephalosporin C synthase (DAOCS) from Streptomyces clavuligerus is able to catalyse the synthesis of sporins from penicillin using 2-oxoglutarate (2OG) as a co-substrate. This reaction is potentially very useful to industry because it enables processing of penicillin to other beta-lactam ring containing compounds which may not trigger antibiotic resistance systems in prokaryotes that evolved with penicillin itself as the selective agent. As with the other members of the family of 2OG utilising enzymes, DAOCS shows a beta barrel catalytic core and has its iron centre ligated to two histidines and an aspartate residue at the active site. It also displays roughly the same catalytic cycle, albeit for a specific reaction, as seen for the other members of the family, such as anthocyanidin synthase.
